Alanine and Aspartate Metabolism in Escherichia coli str. K-12 substr. MG1655
Subsystem of iAF1260b, a genome-scale metabolic model of Escherichia coli str. K-12 substr. MG1655. It holds 9 reactions and 10 genes.
The model file names no subsystems; reactions are grouped by the subsystem or pathway that their identifiers have in BiGG, VMH, KEGG or MetaCyc, so a group may be only a fragment of its pathway.

reaction | equation | compartment | EC | gene rule | PMID
ALAR: Alanine racemase | L-Alanine <-> D-Alanine | cytosol | 5.1.1.1 | alr or dadX | -
DAAD: D-Amino acid dehydrogenase | D-Alanine + FAD + H2O -> FADH2 + Ammonium + Pyruvate | cytosol | 1.4.99.1 | dadA | -
ALATA_L: L-alanine transaminase | 2-Oxoglutarate + L-Alanine <-> L-Glutamate + Pyruvate | cytosol | 2.6.1.2 | - | -
ASPTA: Aspartate transaminase | 2-Oxoglutarate + L-Aspartate <-> L-Glutamate + Oxaloacetate | cytosol | 2.6.1.1 | aspC | -
ASNNpp: L-asparaginase | L-Asparagine + H2O -> L-Aspartate + Ammonium | periplasm | 3.5.1.38, 3.5.5.4, 3.5.1.1 | ansB | -
ASNN: L-asparaginase | L-Asparagine + H2O -> L-Aspartate + Ammonium | cytosol | 3.5.1.38, 3.5.5.4, 3.5.1.1 | iaaA or ansA | -
ASNS1: Asparagine synthase (glutamine-hydrolysing) | L-Aspartate + ATP + L-Glutamine + H2O -> AMP + L-Asparagine + L-Glutamate + H+ + Diphosphate | cytosol | 6.3.5.4 | asnB | -
ASNS2: Asparagine synthetase | L-Aspartate + ATP + Ammonium -> AMP + L-Asparagine + H+ + Diphosphate | cytosol | 6.3.1.1, 6.3.5.4 | asnA | -
ASPT: L-aspartase | L-Aspartate -> Fumarate + Ammonium | cytosol | 4.3.1.1 | aspA | -